Organism: Thermus thermophilus (strain ATCC 27634 / DSM 579 / HB8)

Sub-pathway: O-acetyl-L-homoserine from L-homoserine
Step 1 of 1: Homoserine O-acetyltransferase, gene metXA (TTHA0759), UniProt Q5SK89, EC 2.3.1.31
  L-homoserine + acetyl-CoA = O-acetyl-L-homoserine + CoA [RHEA:13701]
  Location: Cytoplasm
  Function: Transfers an acetyl group from acetyl-CoA to L-homoserine, forming acetyl-L-homoserine.
  Evidence for the pathway: by sequence model

Sub-pathway: L-homocysteine from O-acetyl-L-homoserine
Step 1 of 1: O-acetyl-L-homoserine sulfhydrylase 1, gene oah1 (TTHA0760), UniProt Q5SK88, EC 2.5.1.-
  O-acetyl-L-homoserine + hydrogen sulfide = L-homocysteine + acetate [RHEA:27822] PMID:11566369
  Cofactors: pyridoxal 5'-phosphate
  Regulation: Inhibited by the carbonyl reagents hydroxylamine and phenylhydrazine. Also inhibited by methionine and propargylglycine.
  Evidence for the pathway: curator inference (PMID:11566369)

Pathway: L-methionine biosynthesis via de novo pathway (amino-acid biosynthesis) in Thermus thermophilus (strain ATCC 27634 / DSM 579 / HB8).
